Reaction class: C1y-C1y:N1b+*-*+O2b:C1y+C2x-C1y+C2x
KEGG reaction class RC03401 (atom-type changes at the reaction centre, the different atoms and the matched atoms)

## Substrate-product pairs
- NDP-1-epi-valienol 7-phosphate / dTDP-acarviose-7-phosphate
- NDP-1-epi-valienol / Salbostatin 6'-phosphate
- NDP-1-epi-valienol / Validoxylamine A 7'-phosphate
- Validoxylamine A 7'-phosphate / GDP-valienol

## Reactions
- Validamine 7-phosphate + NDP-1-epi-valienol <=> Validoxylamine A 7'-phosphate + NDP (R11239)
- NDP-1-epi-valienol 7-phosphate + dTDP-4-amino-4,6-dideoxy-D-glucose <=> dTDP-acarviose-7-phosphate (R11247)
- NDP-1-epi-valienol + 2-Amino-1,5-anhydro-2-deoxyglucitol <=> Salbostatin 6'-phosphate + NDP (R11250)
- GDP-valienol + Validamine 7-phosphate <=> Validoxylamine A 7'-phosphate + GDP (R11497)

## Pathways
- Acarbose and validamycin biosynthesis (rn00525)
- Metabolic pathways (rn01100)
- Biosynthesis of secondary metabolites (rn01110)

## Orthologs
- glycosyltransferase AcbS [EC:2.4.-.-] (K20430)
- validamine 7-phosphate valienyltransferase [EC:2.5.1.135] (K20436)
